resencatinib
Type: synthetic organic

Targets:
1. kinase insert domain receptor [KDR] (inhibitor, inhibition; pIC50 7.7; human)
2. ret proto-oncogene [RET] (inhibitor, inhibition; pIC50 9.5; human)